Compound: Wilfordine
KEGG compound C09992

[Properties]
* Formula: C43H49NO19
* Exact mass: 883.2899
* Mol weight: 883.84

[Cross-references]
* CAS: 37239-51-3
* PubChem: 12178
* KNApSAcK: C00001987
* NIKKAJI: J37.210B
